A biochemical reaction

## Equation
7-O-Acetylsalutaridinol <=> Thebaine + Acetate

## Compounds
* Acetate (C00033, C2H4O2)
* 7-O-Acetylsalutaridinol (C05322, C21H25NO5)
* Thebaine (C06173, C19H21NO3)

## Substrate-product pairs
* Acetate / 7-O-Acetylsalutaridinol (RC00523)
* 7-O-Acetylsalutaridinol / Thebaine (RC01956)

## Pathways
* Isoquinoline alkaloid biosynthesis (map00950)
* Metabolic pathways (map01100)
* Biosynthesis of secondary metabolites (map01110)

## Modules
* Morphine biosynthesis, (S)-reticuline => morphine (M00944)

Name of this reaction: salutaridinol 7-O-acetate acetate-lyase (thebaine forming)
KEGG reaction R04769

## Enzymes
* thebaine synthase (EC 4.2.99.24)

## Orthologs
* thebaine synthase (THS, K01742)

## Comment
* The reaction occurs spontaneously when the pH is between 8-9.

## Cross-references
* RHEA: 56911
